An enzyme

[Reaction]
* protoporphyrinogen IX + 3 O2 = protoporphyrin IX + 3 H2O2

[Reactions in KEGG]
* Protoporphyrinogen IX + 3 Oxygen <=> Protoporphyrin + 3 Hydrogen peroxide (R03222)

[Substrates]
* protoporphyrinogen IX; O2

[Products]
* protoporphyrin IX; H2O2

[Pathways]
* Porphyrin metabolism (map00860)
* Metabolic pathways (map01100)
* Biosynthesis of secondary metabolites (map01110)

This enzyme is protoporphyrinogen oxidase.
EC 1.3.3.4
Class: Oxidoreductases > Acting on the CH-CH group of donors > With oxygen as acceptor
Systematic name: protoporphyrinogen-IX:oxygen oxidoreductase
Also called: protoporphyrinogen IX oxidase; protoporphyrinogenase; PPO; Protox; HemG; HemY

[Comment]
* This is the last common enzyme in the biosynthesis of chlorophylls and heme [8]. Two isoenzymes exist in plants: one in plastids and the other in mitochondria. This is the target enzyme of phthalimide-type and diphenylether-type herbicides [8]. The enzyme from oxygen-dependent species contains FAD [9]. Also slowly oxidizes mesoporphyrinogen IX.

[Orthologs]
* protoporphyrinogen/coproporphyrinogen III oxidase (PPOX, hemY, K00231): human PPOX; budding yeast HEM14; Arabidopsis PPOX, HEMG2

[History]
* EC 1.3.3.4 created 1978, modified 2003

[References]
* Poulson R. The enzymic conversion of protoporphyrinogen IX to protoporphyrin IX in mammalian mitochondria. J Biol Chem 251:3730-3 (1976) PMID:6461
* Poulson R and Polglase WJ. The enzymic conversion of protoporphyrinogen IX to protoporphyrin IX. Protoporphyrinogen oxidase activity in mitochondrial extracts of Saccharomyces cerevisiae. J Biol Chem 250:1269-74 (1975) PMID:234450
* Dailey HA and Dailey TA. Protoporphyrinogen oxidase of Myxococcus xanthus. Expression, purification, and characterization of the cloned enzyme. J Biol Chem 271:8714-8 (1996) PMID:8621504
* Wang KF et al. Expression and characterization of the terminal heme synthetic enzymes from the hyperthermophile Aquifex aeolicus. FEMS Microbiol Lett 202:115-9 (2001) PMID:11506917
* Corrigall AV et al. Purification of and kinetic studies on a cloned protoporphyrinogen oxidase from the aerobic bacterium Bacillus subtilis. Arch Biochem Biophys 358:251-6 (1998) PMID:9784236
* Ferreira GC and Dailey HA. Mouse protoporphyrinogen oxidase. Kinetic parameters and demonstration of inhibition by bilirubin. Biochem J 250:597-603 (1988) PMID:2451512
* Dailey TA and Dailey HA. Human protoporphyrinogen oxidase: expression, purification, and characterization of the cloned enzyme. Protein Sci 5:98-105 (1996) PMID:8771201
* Che FS et al. Molecular characterization and subcellular localization of protoporphyrinogen oxidase in spinach chloroplasts. Plant Physiol 124:59-70 (2000) PMID:10982422
* Dailey TA and Dailey HA. Identification of an FAD superfamily containing protoporphyrinogen oxidases, monoamine oxidases, and phytoene desaturase. Expression and characterization of phytoene desaturase of Myxococcus xanthus. J Biol Chem 273:13658-62 (1998) PMID:9593705
